EOMES (eomesodermin)
Homo sapiens, CollecTRI2

Regulator class: DNA-binding transcription factor
Content: signed links from curated resources and from text mining of abstracts (ExTRI2); counts in brackets are statements of an increase or a decrease

Activated targets (34):
- BCL2 (BCL2 apoptosis regulator): ExTRI2; PMID 32182234
- CCL5 (C-C motif chemokine ligand 5): ExTRI2; PMID 36756120
- CD160 (CD160 molecule): ExTRI2; PMID 34986510
- CXCR3 (C-X-C motif chemokine receptor 3): ExTRI2; PMID 19592277
- CXCR4 (C-X-C motif chemokine receptor 4): ExTRI2; PMID 23447624
- ELF5 (E74 like ETS transcription factor 5): ExTRI2; PMID 18836439
- FASLG (Fas ligand): ExTRI2 (3 up, 0 down); PMID 22425747
- FCGR3A (Fc gamma receptor IIIa): ExTRI2; PMID 34630413
- FOXA2 (forkhead box A2): ExTRI2; PMID 28174238
- GFAP (glial fibrillary acidic protein): ExTRI2; PMID 23724007
- GZMB (granzyme B): ExTRI2 (8 up, 0 down); PMID 25717102, 33911019, 21880986, 18523274, 35394814, 19265115, 36756120, 14605368 and 3 more
- GZMK (granzyme K): ExTRI2 (2 up, 0 down); PMID 30431161, 36653901, 32353685, 36756120
- HAND1 (heart and neural crest derivatives expressed 1): ExTRI2; PMID 21710638
- HAVCR2 (hepatitis A virus cellular receptor 2): ExTRI2; PMID 26214042, 38071226, 27911104
- IFNG (interferon gamma): ExTRI2, TRRUST, CytReg (28 up, 3 down); PMID 20056084, 27324129, 26749212, 30431161, 32554052, 34884902, 19062319, 36653901 and 19 more
- IL10 (interleukin 10): ExTRI2 (7 up, 0 down); PMID 36756120, 33526861, 28738016, 30528350, 30431161, 36653901
- IL2 (interleukin 2): ExTRI2; PMID 34884902
- IL2RA (interleukin 2 receptor subunit alpha): ExTRI2 (2 up, 0 down); PMID 29271784
- IL2RB (interleukin 2 receptor subunit beta): ExTRI2 (2 up, 0 down); PMID 16273099, 33185980
- ITGA2 (integrin subunit alpha 2): ExTRI2; PMID 22261438
- KIR2DL3 (killer cell immunoglobulin like receptor, two Ig domains and long cytoplasmic tail 3): ExTRI2; PMID 34630413
- LHX1 (LIM homeobox 1): ExTRI2 (4 up, 0 down); PMID 28174238, 26494787, 23651855
- MAP3K7 (mitogen-activated protein kinase kinase kinase 7): ExTRI2; PMID 21537080
- MESP1 (mesoderm posterior bHLH transcription factor 1): ExTRI2 (5 up, 0 down); PMID 22402664, 29754779, 21822279, 37082965, 21632880, 23584093
- NKG7 (natural killer cell granule protein 7): ExTRI2; PMID 36756120
- OPN4 (opsin 4): ExTRI2 (7 up, 0 down); PMID 34245014, 35401124, 25253855
- PLK3 (polo like kinase 3): ExTRI2; PMID 26792802
- PRF1 (perforin 1): ExTRI2 (3 up, 0 down); PMID 20096607, 18523274, 24606807, 36756120
- SELL (selectin L): ExTRI2 (2 up, 0 down); PMID 30528350
- SOX17 (SRY-box transcription factor 17): ExTRI2; PMID 28985527
- TGFB1 (transforming growth factor beta 1): ExTRI2; PMID 24733756
- THBS1 (thrombospondin 1): ExTRI2; PMID 24733756
- TNF (tumor necrosis factor): ExTRI2; PMID 37450574
- TREM1 (triggering receptor expressed on myeloid cells 1): ExTRI2; PMID 27244892

Repressed targets (27):
- GATA3 (GATA binding protein 3): ExTRI2; PMID 22118525
- IL5 (interleukin 5): ExTRI2 (0 up, 2 down); PMID 22118525, 23934330
- SOX2 (SRY-box transcription factor 2): ExTRI2; PMID 22553033
- TNFSF10 (TNF superfamily member 10): ExTRI2; PMID 22261438
- TBR1 (T-box brain transcription factor 1): ExTRI2 (1 up, 1 down); PMID 30677129, 22745484
- SNAI1 (snail family transcriptional repressor 1): ExTRI2; PMID 18171685
- PAX6 (paired box 6): ExTRI2, Pavlidis2021 (0 up, 2 down); PMID 22735158, 30677129
- SLC17A6 (solute carrier family 17 member 6): ExTRI2; PMID 22745484
- LAG3 (lymphocyte activating 3): ExTRI2; PMID 34986510
- ZNF423 (zinc finger protein 423): ExTRI2; PMID 29305158
- CD226 (CD226 molecule): ExTRI2 (1 up, 1 down); PMID 33053331
- AHR (aryl hydrocarbon receptor): ExTRI2; PMID 37279078
- POU5F1 (POU class 5 homeobox 1): ExTRI2; PMID 15788452
- IL22 (interleukin 22): ExTRI2; PMID 36330517
- KLRK1 (killer cell lectin like receptor K1): ExTRI2; PMID 36562825
- CD40LG (CD40 ligand): ExTRI2; PMID 22425747
- RORC (RAR related orphan receptor C): ExTRI2 (0 up, 3 down); PMID 21600798, 33390832, 37279078
- CDH1 (cadherin 1): ExTRI2; PMID 18171685
- IL17A (interleukin 17A): ExTRI2, CytReg, NTNU Curated (1 up, 4 down); PMID 21600798, 33390832, 30144030
- ENTPD1 (ectonucleoside triphosphate diphosphohydrolase 1): ExTRI2; PMID 33325636
- TCF7 (transcription factor 7): ExTRI2; PMID 33553191
- EBF1 (EBF transcription factor 1): ExTRI2, Pavlidis2021 (0 up, 3 down); PMID 22735158
- PDCD1 (programmed cell death 1): ExTRI2 (0 up, 3 down); PMID 33325636, 32221038, 33979613, 25032686
- SLC17A7 (solute carrier family 17 member 7): ExTRI2; PMID 22745484
- INSM1 (INSM transcriptional repressor 1): ExTRI2; PMID 30677129
- FGF8 (fibroblast growth factor 8): ExTRI2; PMID 18171685
- FOXP3 (forkhead box P3): ExTRI2 (0 up, 3 down); PMID 26453746

Targets with no sign in the literature, given a positive sign by the database's default rules (11):
- BMF (Bcl2 modifying factor): ExTRI2; PMID 27539959
- CCL20 (C-C motif chemokine ligand 20): ExTRI2; PMID 33113266
- GZMA (granzyme A): ExTRI2; PMID 16204645
- KDR (kinase insert domain receptor): ExTRI2; PMID 17446562
- KRT73 (keratin 73): ExTRI2; PMID 32353685
- KRTAP5-9 (keratin associated protein 5-9): ExTRI2; PMID 32353685
- LYPD6 (LY6/PLAUR domain containing 6): ExTRI2; PMID 32353685
- MIXL1 (Mix paired-like homeobox): ExTRI2; PMID 17446562
- PCDH19 (protocadherin 19): ExTRI2; PMID 31477701
- RNF182 (ring finger protein 182): ExTRI2; PMID 32353685
- TBX21 (T-box transcription factor 21): ExTRI2; PMID 32991634
